HSD17B12 (Homo sapiens): relations recorded in Comparative Toxicogenomics Database
Pathway Commons computed the links between genes from records about chemicals. Many just mean that two genes share a chemical or a treatment in the cited papers.

HSD17B12 catalyses a step that follows the step catalysed by ALPP [PMID 1495895, 16166196, 17280614, 17641292]; CGB3 [PMID 16166196, 17280614, 17641292, 19541795, 20667998, 21427060]; CGB5 [PMID 16166196, 17280614, 17641292, 19541795, 20667998, 21427060]; CGB8 [PMID 16166196, 17280614, 17641292, 19541795, 20667998, 21427060]; CYP17A1 [PMID 2197970, 8075637, 8547185, 9536209, 10406467, 16166196 and 3 more]; CYP19A1 [PMID 12568797, 16030167, 16054388, 16166196, 17280614, 17641292]; CYP3A7 [PMID 15985487, 16166196, 17280614, 17641292]; FSHB [PMID 15070871, 16166196, 17280614, 17641292]; HSD17B1 [PMID 16054388, 16166196, 17280614, 17641292]; HSD17B2 [PMID 16054388, 16166196, 17280614, 17641292, 18855374]; HSD17B4 [PMID 16054388, 16166196, 17280614, 17641292]; HSD17B7 [PMID 16054388, 16166196, 17280614, 17641292]; IGF2 [PMID 16166196, 17280614, 17641292, 24055520]; IL6 [PMID 16166196, 17280614, 17641292]; SHBG [PMID 16166196, 16926255, 17280614, 17641292]; STS [PMID 16054388, 16166196, 17280614, 17641292]; TNF [PMID 16030167, 16166196, 17280614, 17641292].
HSD17B12 catalyses a step that precedes the step catalysed by ABCC3 [PMID 16166196, 17280614, 17641292, 35066093]; COMT [PMID 16166196, 17280614, 17641292, 22285433]; CYP1A1 [PMID 10910964, 11186135, 15142886, 15377160, 15507517, 15805301 and 6 more]; CYP1A2 [PMID 10910964, 15961252, 16166196, 16790556, 17280614, 17641292]; CYP1B1 [PMID 10910964, 11074351, 15142886, 15285606, 15377160, 15507517 and 8 more]; CYP3A4 [PMID 2271712, 9047321, 9714305, 16166196, 16790556, 17280614 and 1 more]; DHRS11 [PMID 16166196, 17280614, 17641292, 30926317]; FLG [PMID 16166196, 17280614, 17641292, 30245359]; FSHB [PMID 15781295, 16166196, 17280614, 17641292, 18401014, 18635743 and 5 more]; HADH [PMID 10600649, 16166196, 17280614, 17641292]; HSD17B1 [PMID 16054388, 16166196, 17280614, 17641292]; HSD17B2 [PMID 16054388, 16166196, 17280614, 17641292]; HSD17B4 [PMID 16054388, 16166196, 17280614, 17641292]; HSD17B7 [PMID 16054388, 16166196, 17280614, 17641292]; PAEP [PMID 16166196, 17280614, 17641292, 17649829]; SULT1A1 [PMID 11181495, 16166196, 16517757, 17280614, 17433394, 17641292]; SULT1A3 [PMID 11181495, 16166196, 17280614, 17641292]; SULT1E1 [PMID 11301044, 16166196, 17280614, 17641292, 18161906, 19646966 and 1 more]; UGT1A1 [PMID 15117964, 15472229, 15593333, 15769885, 16051636, 16166196 and 8 more]; UGT1A10 [PMID 15117964, 15472229, 16166196, 17280614, 17641292]; UGT1A3 [PMID 15117964, 15472229, 16166196, 17280614, 17641292, 30776358]; UGT1A7 [PMID 15117964, 15502008, 16166196, 17280614, 17641292]; UGT1A8 [PMID 15117964, 15472229, 16166196, 17280614, 17641292, 17898154]; UGT1A9 [PMID 15472229, 16166196, 17280614, 17641292]; UGT2B7 [PMID 15472229, 16051636, 16166196, 17280614, 17641292, 17898154].
HSD17B12 changes the state of ACYP1 [PMID 16166196, 17280614, 17641292, 27156127]; ADORA1 [PMID 16166196, 17280614, 17641292, 19698761]; AGR2 [PMID 16166196, 17280614, 17641292, 20531310]; AGT [PMID 16166196, 17280614, 17641292, 19698761]; AHR [PMID 15026081, 16166196, 16489025, 16675542, 17280614, 17641292 and 5 more]; AICDA [PMID 16166196, 17280614, 17641292, 19139166]; AKT1 [PMID 16166196, 17280614, 17641292, 19435893]; APP [PMID 12182891, 16166196, 17280614, 17641292]; AR [PMID 12676605, 14565775, 14751673, 15597887, 15994348, 16166196 and 8 more]; ARF6 [PMID 16166196, 17280614, 17641292, 27156127]; ARNT [PMID 16166196, 16675542, 17280614, 17641292, 22071320, 22235307 and 1 more]; ATP4A [PMID 16166196, 17280614, 17641292, 27156127]; BECN1 [PMID 16166196, 17280614, 17641292, 21034808]; BID [PMID 12574206, 16166196, 16413991, 17280614, 17641292, 19095654 and 1 more]; BLOC1S1 [PMID 16166196, 17280614, 17641292, 29389661, 32088792]; BRCA1 [PMID 16166196, 16417649, 16489025, 17280614, 17641292, 20631324]; BRD8 [PMID 16166196, 17280614, 17641292, 29389661, 32088792]; BTRC [PMID 16166196, 17280614, 17641292, 26990689]; C2CD3 [PMID 16166196, 17280614, 17641292, 27156127]; CACNA1E [PMID 16166196, 17280614, 17641292, 23197648]; CACNB3 [PMID 16166196, 17280614, 17641292, 23197648]; CAD [PMID 16166196, 16675542, 17280614, 17641292]; CAPN1 [PMID 16166196, 17280614, 17641292, 24440569]; CARM1 [PMID 16166196, 17280614, 17641292, 20360387]; CASP3 [PMID 15615701, 16166196, 17280614, 17641292, 19095654, 19347870 and 4 more].
HSD17B12 changes the state of CASP9 [PMID 16166196, 17280614, 17641292, 33484789]; CATSPERE [PMID 16166196, 17280614, 17641292, 27156127]; CBX3 [PMID 16166196, 17280614, 17641292, 27156127]; CCDC158 [PMID 16166196, 17280614, 17641292, 27156127]; CCDC47 [PMID 16166196, 17280614, 17641292, 27156127]; CCL2 [PMID 10614622, 16166196, 17280614, 17641292]; CCN5 [PMID 16166196, 17280614, 17641292, 29389661]; CCND1 [PMID 9705214, 16166196, 17280614, 17641292, 19838210]; CCNE1 [PMID 16166196, 17280614, 17641292, 23624423]; CCNG2 [PMID 16166196, 17280614, 17641292, 22596188]; CD58 [PMID 16166196, 17280614, 17641292, 27156127]; CDC14A [PMID 16166196, 17280614, 17641292, 27156127]; CDK2 [PMID 9705214, 16166196, 17280614, 17641292]; CDK4 [PMID 9705214, 16166196, 17280614, 17641292]; CDKN1A [PMID 9705214, 16166196, 17280614, 17641292, 20696891, 23684557]; CEBPB [PMID 16166196, 17280614, 17395694, 17641292]; CHD9 [PMID 16166196, 17280614, 17641292, 29389661]; CHRNA3 [PMID 11711029, 16166196, 17280614, 17641292]; CHRNA4 [PMID 11517245, 16166196, 17280614, 17641292]; CHRNB2 [PMID 11517245, 16166196, 17280614, 17641292]; CHRNB4 [PMID 11711029, 16166196, 17280614, 17641292]; CNOT1 [PMID 16166196, 17280614, 17641292, 29389661]; COG3 [PMID 16166196, 17280614, 17641292, 27156127]; COMT [PMID 16166196, 17280614, 17641292, 30684530]; CREBBP [PMID 16166196, 16417649, 17280614, 17641292, 17872375, 19620290 and 7 more].
HSD17B12 changes the state of CTNNB1 [PMID 16166196, 17280614, 17641292, 26990689, 27156127]; CTSD [PMID 2278856, 7498097, 7909315, 8384872, 8385571, 16166196 and 5 more]; CXCL12 [PMID 16166196, 17280614, 17641292, 20549624]; CXCL8 [PMID 16166196, 16517565, 17280614, 17641292, 19401270]; CYC1 [PMID 16166196, 17280614, 17641292, 27156127]; CYP1A1 [PMID 15026081, 15837795, 15964790, 16166196, 16675542, 17280614 and 3 more]; CYP1B1 [PMID 16166196, 17280614, 17641292, 19563207, 22071320, 24299737]; CYP2A6 [PMID 16166196, 17280614, 17641292, 17646279]; CYP2C9 [PMID 16166196, 17280614, 17641292, 21768169]; CYP3A4 [PMID 9047321, 16166196, 17280614, 17641292]; DEK [PMID 16166196, 17280614, 17641292, 23071688]; DHRS9 [PMID 16166196, 17280614, 17641292, 20404318]; DHX30 [PMID 16166196, 17280614, 17641292, 29389661]; DNAJA3 [PMID 16166196, 17280614, 17641292, 27156127]; DNAJB11 [PMID 16166196, 17280614, 17641292, 27156127]; DNMT1 [PMID 16166196, 17280614, 17641292, 20631324, 32986415]; DNMT3B [PMID 16166196, 17280614, 17641292, 30684530]; DYSF [PMID 16166196, 17280614, 17641292, 27156127]; E2F1 [PMID 16166196, 17280614, 17641292, 28880708]; EDN1 [PMID 16166196, 17280614, 17641292, 21795739]; EFHD2 [PMID 16166196, 17280614, 17641292, 27156127]; EFR3A [PMID 16166196, 17280614, 17641292, 27156127]; EGFR [PMID 16166196, 17280614, 17641292, 31468104]; EIF2S1 [PMID 16166196, 17280614, 17641292, 27156127]; ENAH [PMID 16166196, 17280614, 17641292, 27156127].
HSD17B12 changes the state of EP300 [PMID 16166196, 16489025, 17280614, 17641292, 23665804, 24771768 and 6 more]; ESR1 [PMID 8858116, 9048584, 9168004, 9391166, 9439733, 9460653 and 203 more]; ESR2 [PMID 8650195, 9492041, 10619402, 10964929, 11014220, 11258963 and 62 more]; ESRRG [PMID 16166196, 17280614, 17641292, 22935422]; EZH2 [PMID 16166196, 17280614, 17641292, 25088689]; FAS [PMID 16166196, 17280614, 17641292, 19139166]; FHL2 [PMID 15666801, 16166196, 17280614, 17641292]; FLNC [PMID 16166196, 17280614, 17641292, 27156127]; FLT1 [PMID 16166196, 17280614, 17641292, 19828145]; FOS [PMID 16166196, 17157789, 17280614, 17641292]; FOXM1 [PMID 16166196, 17280614, 17641292, 20208560]; FOXO1 [PMID 16166196, 17280614, 17641292, 21768169]; G6PC1 [PMID 16166196, 17280614, 17641292, 21768169]; GH1 [PMID 15772906, 16166196, 17280614, 17641292]; GIPC1 [PMID 16166196, 17280614, 17641292, 27156127]; GLUD1 [PMID 16166196, 17280614, 17641292, 27156127]; GNA12 [PMID 16166196, 17280614, 17641292, 27156127]; GNAQ [PMID 16166196, 17280614, 17641292, 23665804, 27156127, 29389661 and 1 more]; GNB3 [PMID 16166196, 17280614, 17641292, 27156127]; GNRH1 [PMID 10566683, 16166196, 17280614, 17641292]; GPC4 [PMID 16166196, 17280614, 17641292, 27156127]; GPER1 [PMID 16166196, 17088055, 17280614, 17641292, 21300668, 25616260 and 2 more]; GPS2 [PMID 16166196, 17280614, 17641292, 19858209]; GREB1 [PMID 16166196, 17280614, 17641292, 20068169, 20846786, 23019147 and 4 more]; GSK3B [PMID 16166196, 17280614, 17641292, 26990689].
HSD17B12 changes the state of GSN [PMID 16166196, 17280614, 17641292, 29389661]; H1-3 [PMID 16166196, 17280614, 17641292, 27156127]; H19 [PMID 16166196, 17280614, 17641292, 17962382]; HDAC1 [PMID 16166196, 16489025, 17280614, 17641292, 30684530]; HELZ2 [PMID 16166196, 17280614, 17641292, 29389661, 32088792]; HNF4A [PMID 16166196, 17280614, 17641292, 21768169]; HOXA10 [PMID 15236964, 15890768, 16166196, 17280614, 17641292]; HOXB9 [PMID 16166196, 17280614, 17641292, 27182052]; HOXC6 [PMID 16166196, 17280614, 17641292, 25725483]; HR [PMID 16166196, 17280614, 17641292, 29389661]; HSD11B1 [PMID 16166196, 17280614, 17641292, 25526675]; HSD17B10 [PMID 16166196, 17280614, 17641292, 27156127]; HSD17B2 [PMID 16166196, 17280614, 17641292, 21972996]; HSDL2 [PMID 16166196, 17280614, 17641292, 25526675]; HSF2 [PMID 16166196, 17280614, 17395694, 17641292]; HSPA7 [PMID 16166196, 17280614, 17641292, 27156127]; HSPB1 [PMID 11174852, 16166196, 17280614, 17641292, 19698761]; HSPB8 [PMID 16166196, 17280614, 17641292, 22071320, 31614463]; HSPH1 [PMID 16166196, 17280614, 17641292, 31614463]; HTR1A [PMID 16166196, 17280614, 17641292, 21990073]; IDH3A [PMID 16166196, 17280614, 17641292, 27156127]; IGF1 [PMID 15809018, 16166196, 17280614, 17641292, 17872375, 19920132]; IGF1R [PMID 16024245, 16166196, 17280614, 17641292, 19815064, 23094148]; IGF2 [PMID 16037384, 16166196, 17280614, 17641292]; IGFBP1 [PMID 16166196, 17280614, 17641292, 20085912].
HSD17B12 changes the state of IGFBP2 [PMID 15809018, 16166196, 17280614, 17641292]; IGFBP3 [PMID 15809018, 16166196, 17280614, 17641292]; IL11 [PMID 16166196, 17280614, 17641292, 20074812]; IL12A [PMID 16166196, 17280614, 17641292, 20130130]; IL12B [PMID 16166196, 17280614, 17641292, 20130130]; IL1B [PMID 16166196, 16934544, 17280614, 17641292]; IL1RN [PMID 16166196, 16934544, 17280614, 17641292]; IL6 [PMID 12538720, 15528032, 15983630, 16166196, 17266178, 17280614 and 6 more]; ILK [PMID 16166196, 17280614, 17641292, 29389661, 32088792]; INF2 [PMID 16166196, 17280614, 17641292, 27156127]; INHBA [PMID 16166196, 17280614, 17636213, 17641292]; IRS1 [PMID 16166196, 17280614, 17641292, 19435893]; ITGB3BP [PMID 16166196, 17280614, 17641292, 29389661]; JMJD1C [PMID 16166196, 17280614, 17641292, 29389661]; JPT2 [PMID 16166196, 17280614, 17641292, 27156127]; JUN [PMID 16166196, 17088408, 17280614, 17395694, 17641292]; JUND [PMID 16166196, 17280614, 17641292, 23019147]; KARS1 [PMID 16166196, 17280614, 17641292, 27156127]; KAT2B [PMID 16166196, 17280614, 17641292, 24771768]; KAT5 [PMID 16166196, 17280614, 17641292, 29389661, 32088792]; KHDRBS2 [PMID 16166196, 17280614, 17641292, 27156127]; KLK3 [PMID 15950459, 16166196, 17280614, 17641292]; KLRC1 [PMID 16166196, 17280614, 17641292, 17962382]; KLRC3 [PMID 16166196, 17280614, 17395694, 17641292]; KMT2B [PMID 16166196, 17280614, 17641292, 29389661].
HSD17B12 changes the state of KMT2C [PMID 16166196, 17280614, 17641292, 25088689, 25725483, 27182052]; KMT2D [PMID 16166196, 17280614, 17641292, 25088689, 32088792]; KRT19 [PMID 16166196, 17280614, 17641292, 20160136]; KRT28 [PMID 16166196, 17280614, 17641292, 27156127]; KRT33B [PMID 16166196, 17280614, 17641292, 27156127]; L1CAM-AS1 [PMID 16166196, 17280614, 17641292, 27156127]; LCN2 [PMID 16166196, 17280614, 17641292, 19698761]; LCOR [PMID 16166196, 17280614, 17641292, 23665804, 29389661, 32088792]; LHB [PMID 909588, 3299987, 16166196, 16614383, 17280614, 17629525 and 1 more]; LHX4 [PMID 16166196, 17280614, 17641292, 31614463]; LLGL2 [PMID 16166196, 17280614, 17641292, 17962382]; LMNB2 [PMID 16166196, 17280614, 17641292, 27156127]; LRRFIP1 [PMID 16166196, 17280614, 17641292, 27156127]; MAGOH [PMID 16166196, 17280614, 17641292, 27156127]; MAP4K3 [PMID 16166196, 17280614, 17641292, 23019147]; MBD2 [PMID 16166196, 17280614, 17641292, 20631324, 30684530]; MED1 [PMID 15650019, 16166196, 17280614, 17641292, 29389661, 32088792]; MED25 [PMID 16166196, 17280614, 17641292, 27273787]; MEN1 [PMID 16166196, 17280614, 17641292, 29389661]; MGMT [PMID 16166196, 17280614, 17641292, 29389661]; MIR34B [PMID 16166196, 17280614, 17641292, 22113133]; MMP1 [PMID 16166196, 17157789, 17280614, 17641292]; MMP2 [PMID 16166196, 17280614, 17641292, 36142876]; MMP3 [PMID 16009159, 16166196, 17280614, 17641292]; MMP7 [PMID 16009159, 16166196, 17280614, 17641292].
HSD17B12 changes the state of MMP9 [PMID 16166196, 17280614, 17641292, 20951759]; MT-ATP6 [PMID 16166196, 17280614, 17641292, 21034808]; MTA1 [PMID 16166196, 17280614, 17641292, 29389661]; MYC [PMID 16166196, 17157789, 17280614, 17641292, 19698761, 23071688]; MYH10 [PMID 16166196, 16901965, 17280614, 17641292]; N4BP3 [PMID 16166196, 17280614, 17641292, 27156127]; NCOA1 [PMID 10964929, 15236964, 15650019, 16166196, 16489025, 16819505 and 14 more]; NCOA2 [PMID 10964929, 15084758, 16166196, 17280614, 17395694, 17641292 and 9 more]; NCOA3 [PMID 16166196, 17157789, 17280614, 17395694, 17641292, 17872375 and 12 more]; NCOA6 [PMID 16166196, 17280614, 17641292, 23665804, 29389661, 32088792]; NCOR1 [PMID 16166196, 17157789, 17280614, 17641292, 17872375, 19698761 and 5 more]; NCOR2 [PMID 16166196, 17280614, 17641292, 19698761]; NDUFS3 [PMID 16166196, 17280614, 17641292, 27156127]; NELFB [PMID 16166196, 17280614, 17641292, 23665804, 29389661, 32088792]; NEMF [PMID 16166196, 17280614, 17641292, 27156127]; NFKB1 [PMID 10614622, 16166196, 17280614, 17641292]; NFKBIB [PMID 16166196, 17280614, 17641292, 29389661, 32088792]; NKD1 [PMID 16166196, 17280614, 17641292, 17962382]; NMNAT1 [PMID 16166196, 17280614, 17641292, 24771768]; NOTCH1 [PMID 16166196, 17280614, 17641292, 19838210]; NR0B1 [PMID 16166196, 17280614, 17641292, 29389661, 32088792]; NR0B2 [PMID 16166196, 17280614, 17641292, 29389661, 32088792]; NR1I2 [PMID 15650019, 16054614, 16166196, 17280614, 17641292, 21291553 and 1 more]; NR1I3 [PMID 16166196, 17280614, 17641292, 21768169]; NR3C1 [PMID 16166196, 17280614, 17641292, 23183181].
HSD17B12 changes the state of NRBF2 [PMID 16166196, 17280614, 17641292, 29389661]; NRIP1 [PMID 16166196, 17280614, 17641292, 22071320, 23383871, 23665804 and 2 more]; NSD1 [PMID 16166196, 17280614, 17641292, 29389661, 32088792]; NTPCR [PMID 16166196, 17280614, 17641292, 27156127]; P2RX4 [PMID 16166196, 17280614, 17641292, 27156127]; PABPN1 [PMID 16166196, 17280614, 17641292, 27156127]; PAK6 [PMID 16166196, 17280614, 17641292, 29389661, 32088792]; PAPSS1 [PMID 16166196, 17280614, 17641292, 27156127]; PARP1 [PMID 16166196, 17280614, 17641292, 21732360, 21990073]; PCK1 [PMID 16166196, 17280614, 17641292, 21768169]; PDGFA [PMID 15866426, 16166196, 17280614, 17641292]; PDGFB [PMID 15866426, 16166196, 17280614, 17641292]; PDK3 [PMID 16166196, 17280614, 17641292, 27156127]; PELP1 [PMID 16166196, 17280614, 17641292, 23665804, 29389661, 32088792]; PGAM4 [PMID 16166196, 17280614, 17641292, 27156127]; PGR [PMID 7414049, 8812239, 16166196, 17280614, 17641292, 25752796]; PHB2 [PMID 16166196, 17280614, 17641292, 18997820]; PIAS1 [PMID 15666801, 16166196, 17280614, 17641292]; PLAT [PMID 3119194, 16166196, 17280614, 17641292]; PLEKHG3 [PMID 16166196, 17280614, 17641292, 27156127]; PNRC1 [PMID 16166196, 17280614, 17641292, 29389661, 32088792]; PNRC2 [PMID 16166196, 17280614, 17641292, 23665804]; POLR2A [PMID 16166196, 17280614, 17641292, 25725483, 27182052]; POU5F1 [PMID 16166196, 17280614, 17641292, 22132214, 27551335]; PPARA [PMID 16166196, 17280614, 17641292, 29134746].
HSD17B12 changes the state of PPARGC1A [PMID 16166196, 17280614, 17641292, 29389661, 32088792]; PPARGC1B [PMID 16166196, 17280614, 17641292, 29389661]; PPRC1 [PMID 16166196, 17280614, 17641292, 23665804, 29389661, 32088792]; PRAME [PMID 16166196, 17280614, 17641292, 23665804, 29389661, 32088792]; PRKCE [PMID 16166196, 17280614, 17641292, 31614463]; PRL [PMID 3141044, 9112368, 10652244, 12030773, 15811834, 15950373 and 14 more]; PROX1 [PMID 16166196, 17280614, 17641292, 29389661, 32088792]; PSME3 [PMID 16166196, 17280614, 17641292, 27156127]; PTGS2 [PMID 16166196, 17280614, 17641292, 17872375]; PTHLH [PMID 9790998, 16166196, 17280614, 17641292]; PTK2 [PMID 9860891, 11335189, 11583108, 11875334, 12387416, 12402979 and 53 more]; PUF60 [PMID 16166196, 17280614, 17641292, 27156127]; RABEP1 [PMID 16166196, 17280614, 17641292, 27156127]; RB1 [PMID 16166196, 17280614, 17641292, 28880708]; RBBP7 [PMID 16166196, 17280614, 17641292, 27156127]; RBL2 [PMID 16166196, 17280614, 17641292, 29389661]; RCOR1 [PMID 16166196, 17280614, 17641292, 24771768]; RELA [PMID 10614622, 16166196, 17280614, 17641292, 24771768]; RFFL [PMID 16166196, 17280614, 17641292, 27156127]; RORA [PMID 16166196, 17280614, 17641292, 21359227]; SCAND1 [PMID 16166196, 17280614, 17641292, 32088792]; SEMG1 [PMID 16166196, 17280614, 17641292, 27156127]; SERPINB9 [PMID 14617632, 16166196, 17280614, 17641292]; SF1 [PMID 16166196, 17280614, 17641292, 27156127]; SHBG [PMID 15081833, 15556074, 16166196, 17280614, 17641292, 25349334].
HSD17B12 changes the state of SHC1 [PMID 16024245, 16166196, 17280614, 17641292, 23094148]; SIN3A [PMID 16166196, 17280614, 17641292, 19620290]; SIRT1 [PMID 16166196, 17280614, 17641292, 24771768]; SIRT2 [PMID 16166196, 17280614, 17641292, 24771768]; SLC25A1 [PMID 16166196, 17280614, 17641292, 27156127]; SLC30A9 [PMID 16166196, 17280614, 17641292, 23665804, 29389661]; SMC4 [PMID 16166196, 17280614, 17641292, 27156127]; SMPDL3B [PMID 16166196, 17280614, 17641292, 27156127]; SMYD1 [PMID 16166196, 17280614, 17641292, 27156127]; SNRPF [PMID 16166196, 17280614, 17641292, 27156127]; SOCS3 [PMID 16055089, 16166196, 17280614, 17641292]; SORBS1 [PMID 16166196, 17280614, 17641292, 27156127]; SP1 [PMID 16166196, 16675542, 17088408, 17280614, 17641292, 23733894]; SPAG1 [PMID 16166196, 17280614, 17641292, 27156127]; SPATA13 [PMID 16166196, 17280614, 17641292, 17962382]; SPTB [PMID 16166196, 17280614, 17641292, 27156127]; SRA1 [PMID 16166196, 17280614, 17641292, 34499926]; SRC [PMID 16166196, 17280614, 17641292, 31468104]; SRPRB [PMID 16166196, 17280614, 17641292, 27156127]; STUB1 [PMID 16037132, 16166196, 17280614, 17641292]; SULT1E1 [PMID 16166196, 17280614, 17641292, 23959441]; TFF1 [PMID 8168101, 14617632, 16166196, 16972788, 17157789, 17280614 and 12 more]; TFF2 [PMID 16166196, 17280614, 17641292, 20696891]; TGFB1 [PMID 16166196, 16403803, 17280614, 17641292]; TGFB1I1 [PMID 16166196, 17280614, 17641292, 29389661].
HSD17B12 changes the state of THEM6 [PMID 16166196, 17280614, 17641292, 27156127]; THRAP3 [PMID 16166196, 17280614, 17641292, 27156127]; TMEM121B [PMID 16166196, 17280614, 17641292, 17962382, 20404318]; TMEM205 [PMID 16166196, 17280614, 17641292, 27156127]; TNF [PMID 15866426, 16166196, 17280614, 17641292, 32328699]; TOMM70 [PMID 16166196, 17280614, 17641292, 27156127]; TP53 [PMID 16166196, 17280614, 17641292, 22113133]; TRAF6 [PMID 16166196, 17280614, 17641292, 29625166]; TRERF1 [PMID 16166196, 17280614, 17641292, 29389661]; TRIM2 [PMID 16166196, 17280614, 17641292, 27156127]; TRIM24 [PMID 16166196, 17280614, 17641292, 32088792]; TRIP4 [PMID 16166196, 17280614, 17641292, 32088792]; TRRAP [PMID 16166196, 17280614, 17641292, 23665804, 32088792]; TSC22D3 [PMID 16166196, 17280614, 17641292, 23183181]; TSFM [PMID 16166196, 17280614, 17641292, 27156127]; TSKU [PMID 16166196, 17280614, 17641292, 22071320]; TTF1 [PMID 16166196, 17280614, 17641292, 19698761]; TUBB2A [PMID 16166196, 17280614, 17641292, 27156127]; TXNRD1 [PMID 16166196, 17280614, 17641292, 23665804, 29389661, 32088792]; UBE2I [PMID 15666801, 16166196, 17280614, 17641292]; UBE3A [PMID 16166196, 17280614, 17641292, 23665804, 29389661]; VDR [PMID 16166196, 17088408, 17280614, 17641292]; VEGFA [PMID 16166196, 17280614, 17289903, 17641292, 18252963, 19828145 and 1 more]; VIM [PMID 16166196, 17280614, 17641292, 27156127]; WIPI1 [PMID 16166196, 17280614, 17641292, 29389661, 32088792].
HSD17B12 changes the state of WWC1 [PMID 16166196, 17280614, 17641292, 31614463]; XBP1 [PMID 16166196, 17280614, 17641292, 20068169, 25721606]; ZNHIT3 [PMID 16166196, 17280614, 17641292, 29389661, 32088792].
HSD17B12 controls consumption of androgen [PMID 16166196, 17280614, 17641292]; estrone [PMID 16166196, 17280614, 17641292].
HSD17B12 controls production of 17beta-estradiol [PMID 16166196, 17280614, 17641292].
HSD17B12 has its expression controlled by FGF2 [PMID 37664457]; NOG [PMID 27188386].
HSD17B12 is affected by Bisphenol B [PMID 34186270]; CGP 52608 [PMID 28238834]; Resveratrol [PMID 23557933]; aflatoxin B1 [PMID 27153756]; aristolochic acid A [PMID 33212167]; benzatropine [PMID 34122009]; benzo[a]pyrene diol epoxide I [PMID 35940284]; bisphenol A [PMID 34186270]; clozapine [PMID 34122009]; cobalt dichloride [PMID 19376846]; cyclosporin A [PMID 25562108]; dorsomorphin [PMID 27188386]; doxorubicin [PMID 29803840]; epoxiconazole [PMID 34182286]; ethyl methanesulfonate [PMID 23649840]; formaldehyde [PMID 23649840]; genistein [PMID 26865667]; isotretinoin [PMID 20436886]; ivermectin [PMID 32959892]; methyl methanesulfonate [PMID 23649840]; phenobarbital [PMID 35881160]; ribonucleotide; valproic acid [PMID 25979313, 26272509, 27188386].
HSD17B12 is in a complex with RORA.